Text mining of the figure suggests these Homo sapiens genes: ESR1, HSP90AA1, FKBP4, GPER1, MMP2, SRC, GNAS, HBEGF, JUN, SP1, FOS, CREB1, ADCY2, PRKACA, ATF4, HRAS, MAPK1, MAPK13, GRB2, SHC1, MAP2K1, EGFR, SOS1, RAF1, KRAS, PIK3CA, AKT1, PIK3R1, CALML3, GNAI1, GNAO1, GABBR1, OPRM1, PRKCD, ITPR1, GNAQ, PLCB1, GRM1, CALM1, NOS3, KCNJ3

Caption: Regulation of the estrogen signaling pathway by SE in OVX females with E2 replacement. Note that, in addition to up-regulating Adcy7, Adcy8, Creb1, Creb3l1, Gnai1, Gnai3, Kcnj3, Kras, Prkacb, and Sp1, SE turned on Calml3, Itpr3, Mmp9, Pik3r1, and Pik3r3. No gene of this pathway was found as down-regulated or turned off by SE.
Paper: Estrogen Protects Neurotransmission Transcriptome During Status Epilepticus. Dumitru A. Iacobas, et al. Front Neurosci. 2018;12:332. PMC6019481, Figure 10
Pathway figure: Estrogen signaling pathway
